microcystin YM
Mus musculus, Comparative Toxicogenomics Database, MeSH C068747

Effects on cell and tissue processes:
- microcystin YM results in increased negative regulation of phosphoprotein phosphatase activity, in Liver (PMID 8396333)
- Rifamycins inhibits the reaction [microcystin YM results in increased negative regulation of phosphoprotein phosphatase activity], in Liver (PMID 8396333)
